MNXR157230: Exchange of 1-Gamma-Linolenoyl-Cholesterol, Cholesterol-Ester (18:3, Delta 6, 9, 12)

Reaction: (6Z,9Z,12Z-octadecatrienoyl)-cholesterol [side 1] = (6Z,9Z,12Z-octadecatrienoyl)-cholesterol [side 2]
Mass and charge balanced. Transport between compartments.
Compounds:
- (6Z,9Z,12Z-octadecatrienoyl)-cholesterol (MNXM1371348; chebi:88756), C45H74O2, charge 0, SMILES CCCCC/C=C\C/C=C\C/C=C\CCCCC(=O)O[C@H]1CC[C@@]2(C)C(=CC[C@H]3[C@@H]4CC[C@H]([C@H](C)CCCC(C)C)[C@@]4(C)CC[C@@H]32)C1

The same reaction in each source database:
- BiGG EX_xolest183_hs_e (Exchange of 1-Gamma-Linolenoyl-Cholesterol, Cholesterol-Ester (18:3, Delta 6, 9, 12)): 1-Gamma-Linolenoyl-Cholesterol, Cholesterol-Ester (18:3, Delta 6, 9, 12) [model boundary] = 1-Gamma-Linolenoyl-Cholesterol, Cholesterol-Ester (18:3, Delta 6, 9, 12) [extracellular]
- BiGG XOLEST183te (Transport of 1-Gamma-Linolenoyl-Cholesterol, Cholesterol-Ester (18:3, Delta 6, 9, 12)): 1-Gamma-Linolenoyl-Cholesterol, Cholesterol-Ester (18:3, Delta 6, 9, 12) [cytosol] = 1-Gamma-Linolenoyl-Cholesterol, Cholesterol-Ester (18:3, Delta 6, 9, 12) [extracellular]
- BiGG XOLEST183tl (Intracellular Transport of 1-Gamma-Linolenoyl-Cholesterol, Cholesterol-Ester (18:3, Delta 6, 9, 12)): 1-Gamma-Linolenoyl-Cholesterol, Cholesterol-Ester (18:3, Delta 6, 9, 12) [lysosome] = 1-Gamma-Linolenoyl-Cholesterol, Cholesterol-Ester (18:3, Delta 6, 9, 12) [cytosol]
- VMH XOLEST183te: 1-Gamma-Linolenoyl-Cholesterol, Cholesterol-Ester (18:3, Delta 6, 9, 12) [extracellular] => 1-Gamma-Linolenoyl-Cholesterol, Cholesterol-Ester (18:3, Delta 6, 9, 12) [cytosol]
- VMH XOLEST183tl: 1-Gamma-Linolenoyl-Cholesterol, Cholesterol-Ester (18:3, Delta 6, 9, 12) [cytosol] => 1-Gamma-Linolenoyl-Cholesterol, Cholesterol-Ester (18:3, Delta 6, 9, 12) [lysosome]
